Relations of Homo sapiens CHURC1 in Comparative Toxicogenomics Database, through Pathway Commons
This database curates links between chemicals and genes. Its gene-to-gene pairs are inferred by rule, often only because both genes are linked to the same chemical, so the cited papers may not show a direct effect.

CHURC1 is affected by CGP 52608 [PMID 28238834]; aristolochic acid A [PMID 33212167]; benzo[a]pyrene [PMID 27901495]; cocaine [PMID 15009677, 16710320]; disodium selenite [PMID 18175754]; heroin [PMID 16710320]; methylmercury chloride [PMID 28001369]; methylparaben [PMID 31745603]; sunitinib [PMID 31533062]; uranium atom [PMID 15672453]; urethane [PMID 28818685]; valproic acid [PMID 15901671, 23179753, 25979313, 27188386].
CHURC1 is in a complex with RORA.